Pathway figure: Model of the IL-2R signalling pathway
Paper: Pleiotropic Effects of IL-2 on Cancer: Its Role in Cervical Cancer. Arturo Valle-Mendiola, et al. Mediators Inflamm. 2016;2016:2849523. PMC4880719, F1
Text mining of the figure suggests these Homo sapiens genes: SYK, IL2RA, JAK3

Caption: Model of the IL-2R signalling pathway. Zhou et al. [] propose the model as follows: (a) the first molecule activated is JAK3 and the next molecule in the pathway is JAK1; Syk functions as a downstream element of the JAKs in IL-2 signalling. JAK3 may regulate Syk and STAT activity indirectly via JAK1. Our model proposed for cervical cancer cells is shown in (b). The crossed arrows represent the steps that are not performed in cervical cancer cells but appear in the normal cell model. The rectangle shows a step that is not found in the normal cell model.
